H4C1
Type: protein
Organism: Homo sapiens
Identifier: P62805
Protein name: Histone H4

Curated causal relations that act on it:
SLBP (Histone RNA hairpin-binding protein) increases the expression of H4C1 by translation regulation.
  Evidence (PMID 19155325; Homo sapiens, U2-OS cell): Synthesis of mature histone mRNA requires only a single processing reaction: an endonucleolytic cleavage between a conserved stem-loop and a purine-rich downstream element to form the 3' end. The stem-loop binding protein (SLBP) is required for processing, and following processing, histone mRNA is transported to the cytoplasm, where SLBP participates in translation of the histone mRNA We used radiolabeled probes generated by PCR targeting the open reading frame (ORF) to detect histones H2A, H2B, H3, H4, and H1 and used 7SK snRNA as a loading control (Fig. 2A). The abundance of histone H2A, H2B, H3, and H4 mRNAs is reduced to 37% to 70% of control levels in the SLBP knockdown cells when compared to the C2 control.

BRCA1-BARD1 complex (complex: BRCA1, BARD1) up-regulates the activity of H4C1 by ubiquitination.
  Evidence (PMID 12485996; in vitro): Strikingly, as well as H2AX, the nucleosome core histones H2A, H2B, H3 and H4 were all ubiquitylated efficiently by BRCA1/BARD1, while the linker histone H1 was not (Figure 3).  Generally, histone proteins are required for compaction of nuclear DNA into chromatin, and their modification is thought to loosen this compaction. Therefore, one might envisage that ubiquitylation of γH2AX by BRCA1/BARD1 at DNA breaks modulates local chromatin packaging to facilitate the action of DNA repair enzymes.

UFL1 (E3 UFM1-protein ligase 1) up-regulates the activity of H4C1 by ubiquitination at Lys32 (DNIQGITkPAIRRLA).
  Evidence (PMID 30886146; Homo sapiens, HEK-293 cell, U2-OS cell): Here we report that UFM1 specific ligase 1 (UFL1), an ufmylation E3 ligase, is important for ATM activation.

HAT1 (Histone acetyltransferase type B catalytic subunit) down-regulates the activity of H4C1 by acetylation at Lys6 (kGGKGLGK), Lys13 (KGGKGLGkGGAKRHR).
  Evidence (PMID 11585814; in vitro): During nucleosome assembly in vivo, newly synthesized histone H4 is specifically diacetylated on lysines 5 and 12 within the H4 NH(2)-terminal tail domain. The highly conserved "K5/K12" deposition pattern of acetylation is thought to be generated by the Hat1 histone acetyltransferase, which in vivo is found in the HAT-B complex.
  Evidence (PMID 28143904; in vitro): Histone acetyltransferase 1 is the founding member of the histone acetyltransferase superfamily and catalyzes lysine acetylation of newly synthesized histone H4 Lys12 for direct attack of the acetyl group of the cofactor.  It is postulated that histone acetylation, through charge neutralization of the cationic histone tails, weakens nucleosomal electrostatic interactions with anionic DNA, thus destabilizing internucleosomal contacts and nucleosomal structure and facilitating access to the promoter region for RNA polymerase and transcription factors.

KAT5 (Histone acetyltransferase KAT5) down-regulates the activity of H4C1 by acetylation at Lys21 (GGAKRHRkVLRDNIQ).
  Evidence (PMID 12776177; Homo sapiens): Thus, the TIP60 HAT complex is recruited to MYC-target genes and, probably with other other HATs, contributes to histone acetylation in response to mitogenic signals.

MAML1 (Mastermind-like protein 1) down-regulates the activity of H4C1 by acetylation.
  Evidence (PMID 17300219; Homo sapiens): We speculated that maml1, in addition to recruiting p300, might directly interact with histones to facilitate histone acetylation. We had observed acetylation of the histones h3 and h4.

MSL acetyltransferase (complex: MSL1, MSL3, KAT8, MSL2) down-regulates the activity of H4C1 by acetylation at Lys17 (GLGKGGAkRHRKVLR).
  Evidence (PMID 16227571; Homo sapiens): We describe a stable, multisubunit human histone acetyltransferase complex (hMSL) that contains homologs of the Drosophila dosage compensation proteins MOF, MSL1, MSL2, and MSL3. This complex shows strong specificity for histone H4 lysine 16 in chromatin in vitro, and RNA interference-mediated knockdown experiments reveal that it is responsible for the majority of H4 acetylation at lysine 16 in the cell.

NSL histone acetyltransferase (complex: OGT, HCFC1, WDR5, KANSL1, MCRS1, PHF20, KAT8, KANSL2, KANSL3) down-regulates the activity of H4C1 by acetylation at Lys17 (GLGKGGAkRHRKVLR), Lys6 (kGGKGLGK), Lys9 (SGRGKGGkGLGKGGA).
  Evidence (PMID 20018852; Homo sapiens): Here we report an analysis of the subunit composition and substrate specificity of the NSL complex. Proteomic analyses of complexes purified through multiple candidate subunits reveal that NSL is composed of nine subunits. by comparing the substrate specificities of the MSL and NSL complexes, we obtain evidence that MOF HAT activity is differentially regulated by assembly into the MSL complex, where it acetylates nucleosomal histone H4 on lysine 16, and the NSL complex, where it also acetylates nucleosomal histone H4 on lysines 5 and 8.

NuA4 complex (complex: YEATS4, ACTL6A, ACTB, MBTD1, MORF4L2, VPS72, EPC2, KAT5, EP400, BRD8, EPC1, MEAF6, DMAP1, MRGBP, ING3, MORF4L1, RUVBL2, RUVBL1, TRRAP) down-regulates the activity of H4C1 by acetylation.
  Evidence (PMID 14966270; Homo sapiens): NuA4 (for nucleosome acetyltransferase of H4) is a 12-subunit HAT complex responsible for acetylation of histone H4 and H2A N-terminal tails.

KMT5B (Histone-lysine N-methyltransferase KMT5B) down-regulates the activity of H4C1 by methylation at Lys21 (GGAKRHRkVLRDNIQ).
  Evidence (PMID 24396869; in vitro): SUV420H1 and SUV420H2 are two highly homologous enzymes that methylate lysine 20 of histone H4 (H4K20), a mark that has been implicated in transcriptional regulation.

KMT5C (Histone-lysine N-methyltransferase KMT5C) down-regulates the activity of H4C1 by methylation at Lys21 (GGAKRHRkVLRDNIQ).
  Evidence (PMID 24396869; in vitro): SUV420H1 and SUV420H2 are two highly homologous enzymes that methylate lysine 20 of histone H4 (H4K20), a mark that has been implicated in transcriptional regulation.

DTX3L (E3 ubiquitin-protein ligase DTX3L) down-regulates the activity of H4C1 by monoubiquitination at Lys92 (MDVVYALkRQGRTLY).
  Evidence (PMID 19818714; Homo sapiens, HEK-293 cell): Herein, we demonstrate that BBAP selectively monoubiquitylates histone H4 lysine 91 and protects cells exposed to DNA-damaging agents. Disruption of BBAP-mediated monoubiquitylation of histone H4K91 is associated with the loss of chromatin-associated H4K20 methylase, mono- and dimethyl H4K20, and a delay in the kinetics of 53BP1 foci formation at sites of DNA damage. In response to DNA damage, BBAP expression increases and the E3 ligase selectively monoubiquitylates H4K91. Disruption of BBAP-mediated monoubiquitylation of H4K91 is associated with loss of chromatin-associated PR-Set7/Set8 and mono- and dimethyl H4K20, delayed kinetics of 53BP1 foci formation and increased sensitivity to DNA damage.

Integrator complex (complex: INTS11, INTS3, INTS5, INTS8, INTS1, INTS12, INTS4, INTS14, INTS2, INTS9, INTS7, INTS13, INTS10, INTS6) represses the expression of H4C1 by transcriptional regulation (indirect).
  Evidence (PMID 25675981; Homo sapiens, HeLa cell): Integrator-dependent function at promoter proximal sites that is unrelated to NELF-regulated pausing. Given its termination function at both the U2 snRNA and Histone H4 genes, we favor a model in which Integrator also has a termination function at promoter proximal sites.

TP53BP1 (TP53-binding protein 1) acts, with unknown effect, on H4C1 by binding.
  Evidence (PMID 17190600; Homo sapiens): Here we demonstrate that this link occurs through direct binding of 53bp1 and crb2 to histone h4.